Ligand: compound 1 [PMID: 28611375]
Type: synthetic organic

Targets:
- tumour necrosis factor shed form (inhibitor, binding; pKd 5.3; human; PMID 28611375)
- tumour necrosis factor shed form (inhibitor, binding; pKd 8.6; human; PMID 28611375)